(2S)-2-(carboxyamino)-3-(methylamino)propanoate (cpd46869) in ModelSEED biochemistry

formula C5H9N2O4, charge -1, mass 160.129; SMILES C[NH2+]C[C@H](NC(=O)[O-])C(=O)[O-]; InChIKey HIUDBWCMRLKCBU-VKHMYHEASA-M

MetaCyc CPD-23033

Formed in:
- H2O + 1-methyl-2-oxoimidazolidine-4-carboxylate => (2S)-2-(carboxyamino)-3-(methylamino)propanoate (rxn58646)
Consumed in:
- H+ + (2S)-2-(carboxyamino)-3-(methylamino)propanoate => CO2 + 3-Methylamino-L-alanine (rxn60712)